Organism: Homo sapiens

Complexes listed under this subunit:
[this subunit] x6, UBL5 x6 [PDB; PDB:4pyu]

Subunit: SART1